Curated chemical-gene interactions, Comparative Toxicogenomics Database
Organism: Didelphidae

Interactions in context:
- the compound inhibits the reaction [Neomycin results in increased phosphorylation of and results in increased activity of AKT1 protein] (PMID 15800129)
- the compound inhibits the reaction [Neomycin results in increased phosphorylation of GSK3B protein] (PMID 15800129)

Compound: 2-(4-morpholinyl)-8-phenyl-4H-1-benzopyran-4-one (MeSH C085911)
